epcam (ZFIN:ZDB-GENE-040426-2209)
Organism: Danio rerio
Type: Gene Ontology causal activity model

Annotated activities:
- epcam acts causally upstream of or within posterior lateral line neuromast primordium migration [PMID 29945870]
- epcam acts causally upstream of or within liver development [PMID 23484855]
- epcam acts causally upstream of or within epiboly involved in gastrulation with mouth forming second [PMID 19609345]
- epcam acts causally upstream of or within cell-cell adhesion [PMID 19609345]
- epcam acts causally upstream of or within morphogenesis of an epithelium [PMID 19609345]
Other statements:
- epcam (located in basolateral plasma membrane) [PMID 19609345]
- epcam (located in perinuclear region of cytoplasm) [PMID 16552761]
- epcam (located in plasma membrane) [PMID 23484855]